Reactions recorded in ECMDB (Escherichia coli K-12 MG1655)

Fructose 6-phosphate + L-Glutamine => L-Glutamic acid + Glucosamine 6-phosphate + L-Glutamate (PW_R003565)
N-Acetyl-D-glucosamine + Adenosine triphosphate + N-Acetylglucosamine => N-Acetyl-D-Glucosamine 6-Phosphate + Adenosine diphosphate + Hydrogen ion + ADP (PW_R003308)
Water + Chitobiose => 2 N-Acetyl-D-glucosamine + 2 N-Acetylglucosamine (PW_R003309)
Chitin + Water => Chitobiose + Chitin (PW_R003310)
Chitin + Water => N-Acetyl-D-glucosamine + Chitin + N-Acetylglucosamine (PW_R003311)
Glucosamine 6-phosphate <=> Glucosamine-1P (PW_R003312)
Glucosamine-1P + Acetyl-CoA => N-Acetyl-glucosamine 1-phosphate + Coenzyme A + Hydrogen ion (PW_R003313)
N-Acetyl-glucosamine 1-phosphate + Uridine triphosphate + Hydrogen ion => Uridine diphosphate-N-acetylglucosamine + Pyrophosphate (PW_R003314)
1-Acyl-sn-glycero-3-phosphoglycerol (N-C18:0) + Water => Glycerophosphoglycerol + Hydrogen ion + Octadecanoate (N-C18:0) (PMID 21988831)
Uridine diphosphate-N-acetylglucosamine <=> UDP-N-acetyl-D-mannosamine + UDP-N-Acetyl-D-mannosamine (PW_R003315)
UDP-N-acetyl-D-mannosamine + 2 NAD + Water + UDP-N-Acetyl-D-mannosamine => UDP-N-acetyl-α-D-mannosaminuronate + 2 NADH + 3 Hydrogen ion (PW_R003316)
Uridine diphosphate-N-acetylglucosamine + Phosphoenolpyruvic acid => Phosphate + UDP-N-acetyl-α-D-glucosamine-enolpyruvate (PW_R003317)
UDP-N-acetyl-α-D-glucosamine-enolpyruvate + NADPH + Hydrogen ion => NADP + UDP-N-acetyl-α-D-muramate (PW_R003318)
Alpha-D-glucose 1-phosphate + Adenosine triphosphate => ADP-Glucose + Pyrophosphate (PW_R003349)
Alpha-D-glucose 1-phosphate + Adenosine triphosphate + Hydrogen ion => ADP-Glucose + Pyrophosphate (PW_R003511)
beta-D-Glucose 6-phosphate => β-D-glucose 1-phosphate (PW_R003352)
UDP-Glucose + 2 NAD + Water => UDP-Glucuronic acid + 2 NADH + 3 Hydrogen ion (PW_R003355)
(R)-3-Hydroxydodecanoyl-[acyl-carrier protein] => Water + trans-Dodec-2-enoyl-[acyl-carrier protein] (PMID 21988831)
1-Acyl-sn-glycero-3-phosphoglycerol (N-C18:1) + Water => Glycerophosphoglycerol + Hydrogen ion + Octadecenoate (N-C18:1) (PMID 21988831)
UDP-Glucuronic acid + NAD => Carbon dioxide + NADH + UDP-β-L-threo-pentapyranos-4-ulose (PW_R003356)
Uridine 5''-diphospho-{beta}-4-deoxy-4-amino-L-arabinose + an N10-formyl-tetrahydrofolate + N10-Formyl-THF => UDP-4-Deoxy-4-formamido-beta-L-arabinose + Hydrogen ion + a tetrahydrofolate + Tetrahydrofolic acid (PW_R003358)
UDP-β-L-threo-pentapyranos-4-ulose + L-Glutamic acid + L-Glutamate => Oxoglutaric acid + Uridine 5''-diphospho-{beta}-4-deoxy-4-amino-L-arabinose (PW_R003357)
UDP-4-Deoxy-4-formamido-beta-L-arabinose + di-trans,octa-cis-undecaprenyl phosphate => Uridine 5'-diphosphate + 4-deoxy-4-formamido-α-L-arabinopyranosyl ditrans,octacis-undecaprenyl phosphate (PW_R003359)
a malonyl-[acp] + Hydrogen ion + Acetyl-CoA => Carbon dioxide + Coenzyme A + acetoacetyl-[acp] (PW_R003385)
L-Asparagine + Water => L-Aspartic acid + Ammonium (PW_R003388)
6 Adenosine triphosphate + 3 L-Serine + 3 2,3-Dihydroxybenzoic acid => 6 Adenosine monophosphate + enterobactin + 6 Pyrophosphate + 3 Hydrogen ion (PW_R003389)
Adenosine triphosphate + 2,3-Dihydroxybenzoic acid => Pyrophosphate + (2,3-Dihydroxybenzoyl)adenylic acid (PW_R005259)
a malonyl-[acp] + S-adenosyl-L-methionine => S-Adenosylhomocysteine + a malonyl-[acp] methyl ester (PW_R002455)
Guanosine triphosphate + Water => Formic acid + Hydrogen ion + 7,8-dihydroneopterin 3'-triphosphate (PW_R003396)
1-Dodecanoyl-sn-glycerol 3-phosphate + Water => Dodecanoate (N-C12:0) + Glycerol 3-phosphate + Hydrogen ion (PMID 21988831)
7,8-dihydroneopterin 3'-triphosphate + Water => Pyrophosphate + Hydrogen ion + Dihydroneopterin monophosphate (PW_R003397)
7,8-Dihydroneopterin => Glycolaldehyde + 6-Hydroxymethyl dihydropterin (PW_R003399)
6-Hydroxymethyl-dihydropterin pyrophosphate + p-Aminobenzoic acid => Pyrophosphate + 7,8-Dihydropteroic acid (PW_R003401)
4-amino-4-deoxychorismate + 4-Amino-4-deoxychorismate => Pyruvic acid + Hydrogen ion + p-Aminobenzoic acid (PW_R003402)
Chorismate + L-Glutamine => L-Glutamic acid + 4-amino-4-deoxychorismate + L-Glutamate + 4-Amino-4-deoxychorismate (PW_R003403)
7,8-Dihydropteroic acid + Adenosine triphosphate + L-Glutamic acid + L-Glutamate => Adenosine diphosphate + Phosphate + Hydrogen ion + 7,8-dihydrofolate monoglutamate + ADP + Dihydrofolic acid (PW_R003404)
D-Ribose-5-phosphate + Adenosine triphosphate => Hydrogen ion + Adenosine monophosphate + Phosphoribosyl pyrophosphate (PW_R003406)
D-Ribose-5-phosphate => Ribose-1-phosphate (PW_R003407)
Ribose 1,5-bisphosphate + Adenosine triphosphate => Adenosine diphosphate + Phosphoribosyl pyrophosphate + ADP (PW_R003409)
1-Hexadec-9-enoyl-sn-glycerol 3-phosphate + Water => Glycerol 3-phosphate + Hydrogen ion + Hexadecenoate (n-C16:1) (PMID 21988831)
Phosphoribosyl pyrophosphate + Water + L-Glutamine => 5-Phosphoribosylamine + L-Glutamic acid + Pyrophosphate + L-Glutamate (PW_R003410)
5-Phosphoribosylamine + Glycine + Adenosine triphosphate => N1-(5-phospho-β-D-ribosyl)glycinamide + Phosphate + Adenosine diphosphate + Hydrogen ion + ADP (PW_R003411)
5'-Phosphoribosyl-N-formylglycinamide + Water + L-Glutamine + Adenosine triphosphate + 5'-Phosphoribosyl-N-formylglycineamide => 2-(Formamido)-N1-(5-phospho-D-ribosyl)acetamidine + L-Glutamic acid + Phosphate + Adenosine diphosphate + Hydrogen ion + L-Glutamate + ADP (PW_R003413)
2-(Formamido)-N1-(5-phospho-D-ribosyl)acetamidine + Adenosine triphosphate => 5-Aminoimidazole ribonucleotide + Phosphate + Adenosine diphosphate + Hydrogen ion + ADP (PW_R003414)
5-Aminoimidazole ribonucleotide + Hydrogen carbonate + Adenosine triphosphate => N5-Carboxyaminoimidazole ribonucleotide + Adenosine diphosphate + Phosphate + 2 Hydrogen ion + ADP (PW_R003417)
N5-Carboxyaminoimidazole ribonucleotide => 5-Amino-1-(5-phospho-D-ribosyl)imidazole-4-carboxylate (PW_R003418)
5-Amino-1-(5-phospho-D-ribosyl)imidazole-4-carboxylate + L-Aspartic acid + Adenosine triphosphate => SAICAR + Phosphate + Adenosine diphosphate + Hydrogen ion + ADP (PW_R003419)
SAICAR => AICAR + Fumaric acid (PW_R003420)
N(6)-(1,2-dicarboxyethyl)AMP + Adenylsuccinic acid => Fumaric acid + Adenosine monophosphate (PW_R003425)
AICAR + 10-Formyltetrahydrofolate + N10-Formyl-THF => FAICAR + tetrahydropteroyl mono-L-glutamate (PW_R003421)
1-hexadecanoyl-sn-glycerol 3-phosphate + Water => Glycerol 3-phosphate + Hydrogen ion + Palmitic acid (PMID 21988831)
FAICAR <=> Inosinic acid + Water (PW_R003422)
Adenosine monophosphate => Adenosine triphosphate + Adenosine diphosphate + ADP (PW_R003426)
Xanthylic acid + Adenosine triphosphate + L-Glutamine + Water => Adenosine monophosphate + Pyrophosphate + L-Glutamic acid + 2 Hydrogen ion + Guanosine monophosphate + L-Glutamate (PW_R003427)
Guanosine monophosphate + Adenosine triphosphate => Adenosine diphosphate + Guanosine diphosphate + ADP (PW_R003428)
Guanosine diphosphate + Adenosine triphosphate => Adenosine diphosphate + Guanosine triphosphate + ADP (PW_R003429)
dGDP + Adenosine triphosphate => Adenosine diphosphate + dGTP + ADP (PW_R003432)
dADP + Adenosine triphosphate => Adenosine diphosphate + dATP + ADP (PW_R003438)
Uridine 5'-diphosphate + Adenosine triphosphate => Uridine triphosphate + Adenosine diphosphate + ADP (PW_R003532)
dCDP + Adenosine triphosphate => Adenosine diphosphate + dCTP + ADP (PW_R003536)